Pathway: tetrahydrofolate interconversion
Organism: Bacteroides fragilis (strain YCH46)

Class: One-carbon metabolism

Member: Formate--tetrahydrofolate ligase, gene fhs (BF2202), UniProt Q64U80, EC 6.3.4.3
  (6S)-5,6,7,8-tetrahydrofolate + formate + ATP = (6R)-10-formyltetrahydrofolate + ADP + phosphate [RHEA:20221]
  Evidence for the pathway: by sequence model
Member: Bifunctional protein FolD, gene folD (BF3219), UniProt Q64RB7, EC 1.5.1.5, 3.5.4.9
  (6R)-5,10-methylene-5,6,7,8-tetrahydrofolate + NADP(+) = (6R)-5,10-methenyltetrahydrofolate + NADPH [RHEA:22812]
  (6R)-5,10-methenyltetrahydrofolate + H2O = (6R)-10-formyltetrahydrofolate + H(+) [RHEA:23700]
  Function: Catalyzes the oxidation of 5,10-methylenetetrahydrofolate to 5,10-methenyltetrahydrofolate and then the hydrolysis of 5,10-methenyltetrahydrofolate to 10-formyltetrahydrofolate.
  Evidence for the pathway: by sequence model
Member: Serine hydroxymethyltransferase, gene glyA (BF2204), UniProt Q64U78, EC 2.1.2.1
  (6R)-5,10-methylene-5,6,7,8-tetrahydrofolate + glycine + H2O = (6S)-5,6,7,8-tetrahydrofolate + L-serine [RHEA:15481]
  Cofactors: pyridoxal 5'-phosphate
  Location: Cytoplasm
  Evidence for the pathway: by sequence model
